Pathway figure: Enhancing tumor growth due to the Hippo pathway being interrupted by LATS2 O-GlcNAcylation
Paper: O-GlcNAcylation on LATS2 disrupts the Hippo pathway by inhibiting its activity. Eunah Kim, et al. Proc Natl Acad Sci U S A. 2020 Jun 23;117(25):14259-14269. PMC7322088, F7
Automatic matches of the figure's words to Homo sapiens gene names (unchecked): NF2, OGT, LATS2

Caption: Model for enhancing tumor growth due to the Hippo pathway being interrupted by LATS2 O-GlcNAcylation. The O-GlcNAcylation at LATS2 Thr436 by OGT interrupts the interaction with MOB1. Therefore, phosphorylation of the hydrophobic motif (HM) and activation loop (AL) essential for LATS2 activity decreases. Activated YAP and TAZ increase in response to LATS2 inactivation, which enhances transcription of CTGF, CYR61, NF2, and LATS2. However, even if the transcription rates of NF2 and LATS2 increase, the negative feedback loop would not effectively work by LATS2 O-GlcNAcylation in cancer cells. Consequently, O-GlcNAcylation at LATS2 Thr436 disrupts the Hippo pathway, possibly enhancing tumor growth.
